Regulator: TDP2 (tyrosyl-DNA phosphodiesterase 2)
Species: Homo sapiens
Database: CollecTRI2
Regulator class: transcription cofactor
Content: signed links from curated resources and from text mining of abstracts (ExTRI2); counts in brackets are statements of an increase or a decrease

Activated targets (3):
- CCND1 (cyclin D1): ExTRI2; PMID 21478903
- MYC (MYC proto-oncogene, bHLH transcription factor): ExTRI2; PMID 21478903
- RAF1 (Raf-1 proto-oncogene, serine/threonine kinase): ExTRI2; PMID 21478903

Repressed targets (2):
- CCNB1 (cyclin B1): ExTRI2; PMID 23433115
- ETS1 (ETS proto-oncogene 1, transcription factor): ExTRI2; PMID 12743594

Targets with no sign in the literature, given a positive sign by the database's default rules (1):
- KMT2A (lysine methyltransferase 2A): ExTRI2; PMID 28794467
